Reaction: Cinnamoyl CoA + H2O = cinnamate + CoA
Not balanced or not checked.

The same reaction in each source database:
- BiGG: Trans-Cinnamate + Coenzyme A + H+ = H2O H2O + Cinnamoyl CoA

Names: Cinnamoyl CoA Hydrolase

Source identifiers: BiGG CINNMCOAH
MetaNetX MNXR155290
